Reaction: Thioredoxin [side 1] = Thioredoxin [side 2]
Mass and charge balanced. Transport between compartments.
Compounds:
- Thioredoxin (MNXM741334; keggC:C00342), C10H14N4O4S2*4, charge 0, SMILES [*]N[C@@H](CS)C(=O)N[C@@H]([*])C(=O)N[C@@H]([*])C(=O)N[C@@H](CS)C([*])=O

The same reaction in each source database:
- BiGG: Reduced thioredoxin [nucleus] = Reduced thioredoxin [cytosol]
- BiGG: Reduced thioredoxin [peroxisome] = Reduced thioredoxin [cytosol]
- BiGG: Reduced thioredoxin [mitochondrion] = Reduced thioredoxin [cytosol]
- ModelSEED: trdrd [inside] = trdrd [outside]

Names: HMR 6617; Reduced thioredoxin peroxisomal transport via diffusion; Active transport; reduced thioredoxin peroxisomal transport via diffusion; TRDRDtp; reduced thioredoxin transport via diffusion; TR_met1095_c_r

Source identifiers: BiGG HMR_6617, BiGG TRDRDtp, BiGG r1441, ModelSEED rxn13407, ModelSEED rxn32433
MetaNetX MNXR104924
